Reaction: NADP+ + 2-Deoxy-6-phospho-D-gluconate <-> H+ + NADPH + 3-Keto-2-deoxy-6-phospho-D-gluconate (SABIO-RK)

Ovis aries: phosphogluconate dehydrogenase (decarboxylating) (EC 1.1.1.44).
  - 2-Deoxy-6-phospho-D-gluconate + NADP+ => 3-Keto-2-deoxy-6-phospho-D-gluconate + H+ + NADPH; pH 7.5, 22 °C; kcat 1.12 ± 0.03 s^-1, kcat/Km(2-Deoxy-6-phospho-D-gluconate) 800 M^-1 s^-1, concentration(2-Deoxy-6-phospho-D-gluconate) 1e-05 to 0.0001 M, concentration(NADP+) 0.001 M, Km(2-Deoxy-6-phospho-D-gluconate) 0.00142 ± 0.0001 M
Ovis aries: phosphogluconate dehydrogenase (decarboxylating) (EC 1.1.1.44), PGD (P00349). Source: NADPH activates a decarboxylation reaction catalysed by lamb liver 6-phosphogluconate dehydrogenase (PMID 1504088).
  - NADP+ + 2-Deoxy-6-phospho-D-gluconate => H+ + NADPH + 3-Keto-2-deoxy-6-phospho-D-gluconate; tissue liver; rate law Michaelis-Menten; pH 8, 25 °C; concentration(NADP+) 0.00086 M, concentration(2-Deoxy-6-phospho-D-gluconate) 0 to 0.0012 M, Vmax 6.833e-05 mol s^-1 g^-1, Km(2-Deoxy-6-phospho-D-gluconate) 0.00142 M